PMF1 (polyamine modulated factor 1)
Homo sapiens, CollecTRI2

Regulator class: transcription cofactor
Content: signed links from curated resources and from text mining of abstracts (ExTRI2); counts in brackets are statements of an increase or a decrease

Activated targets (1):
- SAT1 (spermidine/spermine N1-acetyltransferase 1): ExTRI2 (6 up, 0 down); PMID 10419538, 17637456, 12020345, 21069338, 11256947, 12804587, 16647090, 23794266 and 1 more

Repressed targets (2):
- HIF1A (hypoxia inducible factor 1 subunit alpha): ExTRI2; PMID 21069338
- NR3C1 (nuclear receptor subfamily 3 group C member 1): ExTRI2; PMID 17637456

Targets with no sign in the literature, given a positive sign by the database's default rules (1):
- EIF4EBP1 (eukaryotic translation initiation factor 4E binding protein 1): ExTRI2; PMID 16647090
